yhiM
Escherichia coli K-12 MG1655, RegulonDB 14.5

Location: 3634841-3635893, forward strand
Promoter sequences: the transcription start is the capital letter

Genes in order:
1. yhiM (b3491): inner membrane protein YhiM

Transcription units:
- yhiM, from promoter yhiMp (sigma38), start -98 from yhiM, sequence tggccttttgaacgctgaaaagtagcgctctgcaaagtaaaccccgctatagttatgctaTgcatttgtctttaatgatat; activated by GadRcs, GadE; repressed by H-NS. Weak evidence, PMID 12730179.
